3-Oxosteroid
KEGG compound C01876

Properties:
Formula: C19H30O
Exact mass: 274.2297
Mol weight: 274.44

Reactions:
3-Oxosteroid + Acceptor <=> 3-Oxo-Delta1-steroid + Reduced acceptor (R03748, EC 1.3.99.4)
3alpha-Hydroxysteroid + NAD+ <=> 3-Oxosteroid + NADH + H+ (R10422, EC 1.1.1.213, 1.1.1.357)
3alpha-Hydroxysteroid + NADP+ <=> 3-Oxosteroid + NADPH + H+ (R10423, EC 1.1.1.213, 1.1.1.357)
3beta-Hydroxysteroid-4alpha-carboxylate + NAD+ <=> 3-Oxosteroid + NADH + CO2 + H+ (R12366, EC 1.1.1.170, 1.1.1.418)
3beta-Hydroxysteroid + NADP+ <=> 3-Oxosteroid + NADPH + H+ (R12402, EC 1.1.1.270)
3beta-Hydroxysteroid-4alpha-carboxylate + NADP+ <=> 3-Oxosteroid + CO2 + NADPH + H+ (R12406, EC 1.1.1.170)

Comment:
Generic compound in reaction hierarchy

Cross-references:
PubChem: 4990
NIKKAJI: J2.734.010E
